L-arginine biosynthesis in Scheffersomyces stipitis (strain ATCC 58785 / CBS 6054 / NBRC 10063 / NRRL Y-11545) (Yeast) (Pichia stipitis)

Class: Amino-acid biosynthesis

Sub-pathway: L-ornithine and N-acetyl-L-glutamate from L-glutamate and N(2)-acetyl-L-ornithine (cyclic)
Step 1 of 1: Arginine biosynthesis bifunctional protein ArgJ, mitochondrial, gene PICST_60752, UniProt A3LWC0, EC 2.3.1.35, 2.3.1.1
  N(2)-acetyl-L-ornithine + L-glutamate = N-acetyl-L-glutamate + L-ornithine [RHEA:15349]
  L-glutamate + acetyl-CoA = N-acetyl-L-glutamate + CoA + H(+) [RHEA:24292]
  Location: Mitochondrion matrix
  Function: Catalyzes two activities which are involved in the cyclic version of arginine biosynthesis: the synthesis of acetylglutamate from glutamate and acetyl-CoA, and of ornithine by transacetylation between acetylornithine and glutamate.
  Evidence for the pathway: by sequence model

Sub-pathway: N(2)-acetyl-L-ornithine from L-glutamate
Step 1 of 4: Amino-acid acetyltransferase, mitochondrial, gene ARG2, UniProt A3GG03, EC 2.3.1.1
  L-glutamate + acetyl-CoA = N-acetyl-L-glutamate + CoA + H(+) [RHEA:24292]
  Location: Mitochondrion
  Function: N-acetylglutamate synthase involved in arginine biosynthesis.
Step 1 of 4: Arginine biosynthesis bifunctional protein ArgJ, mitochondrial, gene PICST_60752, UniProt A3LWC0, EC 2.3.1.35, 2.3.1.1
  N(2)-acetyl-L-ornithine + L-glutamate = N-acetyl-L-glutamate + L-ornithine [RHEA:15349]
  L-glutamate + acetyl-CoA = N-acetyl-L-glutamate + CoA + H(+) [RHEA:24292]
  Location: Mitochondrion matrix
  Function: Catalyzes two activities which are involved in the cyclic version of arginine biosynthesis: the synthesis of acetylglutamate from glutamate and acetyl-CoA, and of ornithine by transacetylation between acetylornithine and glutamate.
  Evidence for the pathway: by sequence model
